Cadmium Chloride (part 7 of 32)
Mus musculus, Comparative Toxicogenomics Database, MeSH D019256

- CTH protein affects the susceptibility to [Cadmium Chloride results in increased abundance of Cadmium] (PMID 31166132)
- [CTH protein affects the susceptibility to [Cadmium Chloride results in increased abundance of Cadmium]] which affects the activity of GPT protein (PMID 31166132)
- CTH protein results in decreased susceptibility to Cadmium Chloride (PMID 29116755)
- MT1 protein affects the reaction [[Cadmium Chloride results in increased abundance of Cadmium] which results in increased expression of CTH protein] (PMID 31048218)
- MT1 protein affects the reaction [sodium bisulfide promotes the reaction [[Cadmium Chloride results in increased abundance of Cadmium] which results in increased expression of CTH protein]] (PMID 31048218)
- NFE2L2 protein affects the reaction [[CTH protein affects the susceptibility to [Cadmium Chloride results in increased abundance of Cadmium]] which affects the activity of GPT protein] (PMID 31166132)
- sodium bisulfide promotes the reaction [[Cadmium Chloride results in increased abundance of Cadmium] which results in increased expression of CTH protein] (PMID 31048218)
- [Cadmium Chloride results in increased abundance of Cadmium] which results in increased expression of CTLA2A mRNA (PMID 37325564)
- [Cadmium Chloride results in increased abundance of Cadmium] which results in increased expression of CTNNAL1 mRNA (PMID 37325564)
- [[Cadmium Chloride results in increased abundance of Cadmium] which co-treated with TNFSF11 protein] results in increased expression of CTNNB1 protein (PMID 35772369)
- Cadmium Chloride results in increased phosphorylation of and affects the localization of CTNNB1 protein (PMID 19818801)
- [Cadmium Chloride results in increased abundance of Cadmium] which results in decreased expression of CTR9 mRNA (PMID 37236586)
- [Cadmium Chloride results in increased abundance of Cadmium] which results in decreased expression of CTRL mRNA (PMID 37236586)
- [Cadmium Chloride results in increased abundance of Cadmium] which results in increased expression of CTS6 mRNA (PMID 37325564)
- [Cadmium Chloride results in increased abundance of Cadmium] which results in increased expression of CTSA mRNA (PMID 28111341)
- [Cadmium Chloride results in increased abundance of Cadmium] which results in increased expression of CTSB protein (PMID 31862506)
- [Methylnitronitrosoguanidine co-treated with Cadmium Chloride] results in decreased expression of CTSB mRNA (PMID 19840844)
- TFE3 protein inhibits the reaction [Cadmium Chloride affects the localization of CTSB protein] (PMID 30030080)
- [Cadmium Chloride results in increased abundance of Cadmium] which results in increased expression of CTSC mRNA (PMID 37236586)
- [Cadmium Chloride results in increased abundance of Cadmium] which results in decreased expression of CTSF mRNA (PMID 37325564)
- [Tetradecanoylphorbol Acetate co-treated with [Cadmium Chloride results in increased abundance of Cadmium]] affects the expression of CTSH mRNA (PMID 31904401)
- [Cadmium Chloride results in increased abundance of Cadmium] which results in increased expression of CTSJ mRNA (PMID 37325564)
- 4,6-dimorpholino-N-(4-nitrophenyl)-1,3,5-triazin-2-amine inhibits the reaction [Cadmium Chloride results in increased expression of CTSK protein] (PMID 35843418)
- [Cadmium Chloride results in increased abundance of Cadmium] which results in increased expression of CTSK protein (PMID 31793751)
- Chloroquine inhibits the reaction [Cadmium Chloride results in increased expression of CTSK mRNA] (PMID 35843418)
- Chloroquine inhibits the reaction [Cadmium Chloride results in increased expression of CTSK protein] (PMID 35843418)
- [Cadmium Chloride results in increased abundance of Cadmium] which results in decreased expression of CTSL mRNA (PMID 37236586)
- [Methylnitronitrosoguanidine co-treated with Cadmium Chloride] results in increased expression of CTSL mRNA (PMID 19840844)
- [Cadmium Chloride results in increased abundance of Cadmium] which results in increased expression of CTSM mRNA (PMID 37325564)
- [Cadmium Chloride results in increased abundance of Cadmium] which results in increased expression of CTSQ mRNA (PMID 37325564)
- [Cadmium Chloride results in increased abundance of Cadmium] which results in increased expression of CTSR mRNA (PMID 37325564)
- [Cadmium Chloride results in increased abundance of Cadmium] which results in decreased expression of CTTN mRNA (PMID 37236586)
- [Cadmium Chloride results in increased abundance of Cadmium] which results in decreased expression of CTU2 mRNA (PMID 37236586)
- [Cadmium Chloride results in increased abundance of Cadmium] which results in decreased expression of CTXN1 mRNA (PMID 37325564)
- [Cadmium Chloride results in increased abundance of Cadmium] which results in increased expression of CUBN mRNA (PMID 37325564)
- [Cadmium Chloride results in increased abundance of Cadmium] which results in increased expression of CUEDC1 mRNA (PMID 37236586)
- [Cadmium Chloride results in increased abundance of Cadmium] which results in increased expression of CUEDC2 mRNA (PMID 28111341)
- [Cadmium Chloride results in increased abundance of Cadmium] which results in decreased expression of CUL3 mRNA (PMID 37236586)
- [Cadmium Chloride results in increased abundance of Cadmium] which results in decreased expression of CUL5 mRNA (PMID 37236586)
- [Cadmium Chloride results in increased abundance of Cadmium] which results in increased expression of CUL5 mRNA (PMID 28111341)
- [Cadmium Chloride results in increased abundance of Cadmium] which results in increased expression of CUL7 mRNA (PMID 37236586)
- [Cadmium Chloride results in increased abundance of Cadmium] which results in increased expression of CUL9 mRNA (PMID 37236586)
- [Cadmium Chloride results in increased abundance of Cadmium] which results in increased expression of CUTAL mRNA (PMID 37236586)
- [Cadmium Chloride results in increased abundance of Cadmium] which affects the expression of CUTC mRNA (PMID 37236586)
- [Cadmium Chloride results in increased abundance of Cadmium] which results in decreased expression of CUX1 mRNA (PMID 37236586)
- [Cadmium Chloride results in increased abundance of Cadmium] which results in increased expression of CUX1 mRNA (PMID 28111341)
- [Cadmium Chloride results in increased abundance of Cadmium] which results in decreased expression of CWC22 mRNA (PMID 28111341)
- [Cadmium Chloride results in increased abundance of Cadmium] which results in increased expression of CWC22 mRNA (PMID 37325564)
- [Cadmium Chloride results in increased abundance of Cadmium] which results in decreased expression of CWC27 mRNA (PMID 37236586)
- [Cadmium Chloride results in increased abundance of Cadmium] which results in decreased expression of CWF19L2 mRNA (PMID 37236586)
- [Cadmium Chloride results in increased abundance of Cadmium] which results in decreased expression of CXCL1 mRNA (PMID 37236586)
- [Cadmium Chloride results in increased abundance of Cadmium] which results in increased expression of CXCL10 mRNA (PMID 37236586)
- 2-(4-morpholinyl)-8-phenyl-4H-1-benzopyran-4-one inhibits the reaction [Cadmium Chloride results in increased expression of CXCL2 mRNA] (PMID 24449419)
- lipopolysaccharide, Escherichia coli O111 B4 promotes the reaction [Cadmium Chloride results in increased expression of CXCL2 mRNA] (PMID 7536360)
- [Cadmium Chloride results in increased abundance of Cadmium] which results in decreased expression of CXXC1 mRNA (PMID 37236586)
- [Cadmium Chloride results in increased abundance of Cadmium] which results in increased expression of CYB561A3 mRNA (PMID 37236586)
- [Cadmium Chloride results in increased abundance of Cadmium] which results in increased expression of CYB561D2 mRNA (PMID 37236586)
- [Cadmium Chloride results in increased abundance of Cadmium] which results in increased oxidation of CYB5R3 protein (PMID 30529385)
- [Cadmium Chloride results in increased abundance of Cadmium] which results in increased expression of CYBB mRNA (PMID 37236586)
- [Cadmium Chloride results in increased abundance of Cadmium] which results in decreased expression of CYBRD1 mRNA (PMID 32645461)
- [Cadmium Chloride results in increased abundance of Cadmium] which results in increased oxidation of CYC1 protein (PMID 30529385)
- Phenylbutyrates inhibits the reaction [Cadmium Chloride affects the localization of CYCS protein] (PMID 21908765)
- [Cadmium Chloride results in increased abundance of Cadmium] which affects the expression of CYGB mRNA (PMID 37236586)
- [Cadmium Chloride results in increased abundance of Cadmium] which results in decreased expression of CYLD mRNA (PMID 37236586)
- [Cadmium Chloride results in increased abundance of Cadmium] which results in decreased expression of CYP11A1 mRNA (PMID 32199951)
- cyanidin-3-O-beta-glucopyranoside inhibits the reaction [Cadmium Chloride results in decreased expression of CYP11A1 protein] (PMID 31014900)
- [Cadmium Chloride results in increased abundance of Cadmium] which results in increased expression of CYP17A1 mRNA (PMID 37325564)
- benzyloxycarbonylleucyl-leucyl-leucine aldehyde promotes the reaction [Cadmium Chloride results in increased expression of CYP1A1 mRNA] (PMID 17606337)
- [Buthionine Sulfoximine co-treated with Cadmium Chloride] results in increased expression of CYP1A1 mRNA (PMID 16274885)
- Buthionine Sulfoximine promotes the reaction [Cadmium Chloride promotes the reaction [Tetrachlorodibenzodioxin results in increased expression of CYP1A1 mRNA]] (PMID 16274885)
- Cadmium Chloride inhibits the reaction [Tetrachlorodibenzodioxin results in increased activity of CYP1A1 mRNA] (PMID 17606337)
- Cadmium Chloride inhibits the reaction [Tetrachlorodibenzodioxin results in increased expression of CYP1A1 mRNA] (PMID 16517059)
- Cadmium Chloride promotes the reaction [Tetrachlorodibenzodioxin results in increased expression of CYP1A1 mRNA] (PMID 16274885)
- [Cadmium Chloride results in increased abundance of Cadmium] which results in increased expression of CYP1A1 mRNA (PMID 37325564)
- Cycloheximide promotes the reaction [Cadmium Chloride results in increased expression of CYP1A1 mRNA] (PMID 17606337)
- Dactinomycin inhibits the reaction [Cadmium Chloride results in increased expression of CYP1A1 mRNA] (PMID 17606337)
- [NFE2L2 co-treated with Cadmium Chloride] results in decreased expression of CYP1A2 mRNA (PMID 39938575)
- [Cadmium Chloride results in increased abundance of Cadmium] which results in increased expression of CYP21A1 mRNA (PMID 37236586)
- Cadmium Chloride promotes the reaction [NFE2L2 protein binds to CYP2A5 promoter] (PMID 17303623)
- [Cadmium Chloride results in increased abundance of Cadmium] which results in increased expression of CYP2A5 mRNA (PMID 37236586)
- Cadmium Chloride results in increased expression of and results in increased activity of CYP2A5 protein (PMID 15041070, 16183037, 17303623)
- [CYP2A5 promoter mutant form results in decreased activity of NFE2L2 protein] which results in decreased susceptibility to Cadmium Chloride (PMID 29788535)
- NFE2L2 protein promotes the reaction [Cadmium Chloride results in increased expression of CYP2A5 mRNA] (PMID 15041070)
- [Cadmium Chloride results in increased abundance of Cadmium] which results in increased expression of CYP2C38 mRNA (PMID 37236586)
- MT3 affects the reaction [Cadmium Chloride affects the expression of CYP2C38 mRNA] (PMID 20371981)
- [Cadmium Chloride results in increased abundance of Cadmium] which affects the expression of CYP2C54 mRNA (PMID 37236586)
- [NFE2L2 co-treated with Cadmium Chloride] results in decreased expression of CYP2C55 mRNA (PMID 39938575)
- [Cadmium Chloride results in increased abundance of Cadmium] which results in decreased expression of CYP2C70 mRNA (PMID 37236586)
- [NFE2L2 co-treated with Cadmium Chloride] results in decreased expression of CYP2C70 mRNA (PMID 39938575)
- [Cadmium Chloride results in increased abundance of Cadmium] which results in decreased expression of CYP2J9 mRNA (PMID 37236586)
- [Cadmium Chloride results in increased abundance of Cadmium] which affects the expression of CYP2R1 mRNA (PMID 37236586)
- [Cadmium Chloride results in increased abundance of Cadmium] which results in increased expression of CYP2U1 mRNA (PMID 37236586)
- [Cadmium Chloride results in increased abundance of Cadmium] which results in decreased expression of CYP3A13 mRNA (PMID 37236586)
- MT1 affects the reaction [Cadmium Chloride results in increased expression of CYP3A25 mRNA] (PMID 11958953)
- MT2 affects the reaction [Cadmium Chloride results in increased expression of CYP3A25 mRNA] (PMID 11958953)
- [Cadmium Chloride results in increased abundance of Cadmium] which results in decreased expression of CYP4A10 mRNA (PMID 37236586)
- [Cadmium Chloride results in increased abundance of Cadmium] which results in decreased expression of CYP4A14 mRNA (PMID 37236586)
- [Cadmium Chloride results in increased abundance of Cadmium] which results in decreased expression of CYP4A32 mRNA (PMID 37236586)
- [Cadmium Chloride results in increased abundance of Cadmium] which results in increased expression of CYP4F13 mRNA (PMID 37236586)
- [Cadmium Chloride results in increased abundance of Cadmium] which results in decreased expression of CYP4F17 mRNA (PMID 37236586)
- [Cadmium Chloride results in increased abundance of Cadmium] which results in decreased expression of CYP4F18 mRNA (PMID 37325564)
- [Cadmium Chloride results in increased abundance of Cadmium] which results in decreased expression of CYP7B1 mRNA (PMID 37236586)
- [Cadmium Chloride results in increased abundance of Cadmium] which results in decreased expression of CYP8B1 mRNA (PMID 37236586)
- [Cadmium Chloride results in increased abundance of Cadmium] which results in increased expression of CYRIB mRNA (PMID 37236586)
- [Cadmium Chloride results in increased abundance of Cadmium] which results in increased expression of CYS1 mRNA (PMID 37236586)
- [Cadmium Chloride results in increased abundance of Cadmium] which results in increased expression of CYTB mRNA (PMID 37325564)
- [Cadmium Chloride results in increased abundance of Cadmium] which results in increased expression of CYTH1 mRNA (PMID 37236586)
- [Cadmium Chloride results in increased abundance of Cadmium] which results in increased expression of CYTH2 mRNA (PMID 28111341)
- [Cadmium Chloride results in increased abundance of Cadmium] which results in decreased expression of CYTIP mRNA (PMID 37236586)
- [Cadmium Chloride results in increased abundance of Cadmium] which results in decreased expression of D16ERTD472E mRNA (PMID 37236586)
- [Cadmium Chloride results in increased abundance of Cadmium] which results in increased expression of D3ERTD751E mRNA (PMID 37236586)
- [Cadmium Chloride results in increased abundance of Cadmium] which results in increased expression of D5ERTD579E mRNA (PMID 37236586)
- [Tetradecanoylphorbol Acetate co-treated with [Cadmium Chloride results in increased abundance of Cadmium]] affects the expression of D6ERTD527E mRNA (PMID 31904401)
- [Cadmium Chloride results in increased abundance of Cadmium] which results in decreased expression of D7ERTD143E mRNA (PMID 37236586)
- [Cadmium Chloride results in increased abundance of Cadmium] which results in increased expression of DAB2 mRNA (PMID 37236586)
- [Cadmium Chloride results in increased abundance of Cadmium] which results in decreased expression of DAB2IP mRNA (PMID 37325564)
- [Cadmium Chloride results in increased abundance of Cadmium] which results in decreased expression of DACT1 mRNA (PMID 28111341)
- [Cadmium Chloride results in increased abundance of Cadmium] which results in increased expression of DALRD3 mRNA (PMID 37236586)
- [Cadmium Chloride results in increased abundance of Cadmium] which results in decreased expression of DAPK1 mRNA (PMID 37236586)
- MT3 affects the reaction [Cadmium Chloride affects the expression of DAPK2 mRNA] (PMID 20371981)
- 2-(2-amino-3-methoxyphenyl)-4H-1-benzopyran-4-one inhibits the reaction [Cadmium Chloride affects the localization of DAXX protein] (PMID 12508112)
- [Cadmium Chloride results in increased abundance of Cadmium] which results in decreased expression of DAXX mRNA (PMID 37236586)
- SB 203580 inhibits the reaction [Cadmium Chloride affects the localization of DAXX protein] (PMID 12508112)
- [Cadmium Chloride results in increased abundance of Cadmium] which results in decreased expression of DAZAP1 mRNA (PMID 37236586)
- [Cadmium Chloride results in increased abundance of Cadmium] which results in decreased expression of DAZL protein (PMID 32199951)
- [Cadmium Chloride results in increased abundance of Cadmium] which results in increased expression of DBI mRNA (PMID 33387572, 37236586)
- [Cadmium Chloride results in increased abundance of Cadmium] which results in decreased expression of DBN1 mRNA (PMID 30614199)
- [Cadmium Chloride results in increased abundance of Cadmium] which results in decreased expression of DBN1 protein (PMID 30614199)
- [Cadmium Chloride results in increased abundance of Cadmium] which results in decreased expression of DBNL mRNA (PMID 37236586)
- [Cadmium Chloride results in increased abundance of Cadmium] which results in increased expression of DBP mRNA (PMID 37236586)
- [Cadmium Chloride results in increased abundance of Cadmium] which results in decreased expression of DBT mRNA (PMID 37236586)
- [Cadmium Chloride results in increased abundance of Cadmium] which results in decreased expression of DCAF10 mRNA (PMID 37236586)
- [Cadmium Chloride results in increased abundance of Cadmium] which results in decreased expression of DCAF6 mRNA (PMID 37236586)
- [Cadmium Chloride results in increased abundance of Cadmium] which results in increased expression of DCAKD mRNA (PMID 37236586)
- [Cadmium Chloride results in increased abundance of Cadmium] which results in increased expression of DCC mRNA (PMID 36114956)
- [Cadmium Chloride results in increased abundance of Cadmium] which results in increased expression of DCHS1 mRNA (PMID 37236586)
- [Cadmium Chloride results in increased abundance of Cadmium] which results in decreased expression of DCLK3 mRNA (PMID 37325564)
- [Cadmium Chloride results in increased abundance of Cadmium] which results in increased expression of DCLK3 mRNA (PMID 37236586)
- [Cadmium Chloride results in increased abundance of Cadmium] which results in decreased expression of DCLRE1C mRNA (PMID 37325564)
- [Cadmium Chloride results in increased abundance of Cadmium] which results in increased expression of DCLRE1C mRNA (PMID 37236586)
- [Cadmium Chloride results in increased abundance of Cadmium] which results in increased expression of DCN mRNA (PMID 37325564)
- [Cadmium Chloride results in increased abundance of Cadmium] which results in increased expression of DCPS mRNA (PMID 37236586)
- [Cadmium Chloride results in increased abundance of Cadmium] which results in decreased expression of DCTN3 mRNA (PMID 37236586)
- [Cadmium Chloride results in increased abundance of Cadmium] which results in decreased expression of DCTN6 mRNA (PMID 37236586)
- [Cadmium Chloride results in increased abundance of Cadmium] which results in increased expression of DCUN1D4 mRNA (PMID 37236586)
- [Cadmium Chloride results in increased abundance of Cadmium] which results in decreased expression of DCUN1D5 mRNA (PMID 37236586)
- [Cadmium Chloride results in increased abundance of Cadmium] which results in decreased expression of DCX protein (PMID 32735850)
- Curcumin inhibits the reaction [[Cadmium Chloride results in increased abundance of Cadmium] which results in decreased expression of DCX protein] (PMID 32735850)
- Pioglitazone inhibits the reaction [[Cadmium Chloride results in increased abundance of Cadmium] which results in decreased expression of DCX protein] (PMID 32735850)
- [Cadmium Chloride results in increased abundance of Cadmium] which results in increased expression of DCXR mRNA (PMID 37236586)
- [Cadmium Chloride results in increased abundance of Cadmium] which results in decreased expression of DDC mRNA (PMID 37236586)
- 4-phenylbutyric acid inhibits the reaction [Cadmium Chloride results in increased expression of DDIT3 mRNA] (PMID 38242296)
- 4-phenylbutyric acid inhibits the reaction [Cadmium Chloride results in increased expression of DDIT3 protein] (PMID 38242296)
- [Cadmium Chloride co-treated with Potassium Dichromate] results in increased expression of DDIT3 mRNA (PMID 25409916)
- [Cadmium Chloride results in increased abundance of Cadmium] which results in increased expression of DDIT3 protein (PMID 37261864)
- MT1 affects the reaction [Cadmium Chloride results in increased expression of DDIT3 mRNA] (PMID 11958953)
- MT2 affects the reaction [Cadmium Chloride results in increased expression of DDIT3 mRNA] (PMID 11958953)
- MT3 affects the reaction [Cadmium Chloride affects the expression of DDIT3 mRNA] (PMID 20371981)
- Phenylbutyrates inhibits the reaction [Cadmium Chloride results in increased expression of DDIT3 protein] (PMID 21908765)
- [Cadmium Chloride results in increased abundance of Cadmium] which results in decreased expression of DDIT4 mRNA (PMID 37236586)
- [Cadmium Chloride results in increased abundance of Cadmium] which results in increased expression of DDO mRNA (PMID 37236586)
- [Cadmium Chloride results in increased abundance of Cadmium] which results in decreased expression of DDOST mRNA (PMID 37236586)
- [Cadmium Chloride results in increased abundance of Cadmium] which results in decreased expression of DDR2 mRNA (PMID 37236586)
- [Cadmium Chloride results in increased abundance of Cadmium] which results in increased expression of DDRGK1 mRNA (PMID 37325564)
- [Cadmium Chloride results in increased abundance of Cadmium] which affects the expression of DDX10 mRNA (PMID 37236586)
- [Cadmium Chloride results in increased abundance of Cadmium] which results in decreased expression of DDX17 mRNA (PMID 28111341, 37325564)
- [Cadmium Chloride results in increased abundance of Cadmium] which results in decreased expression of DDX20 mRNA (PMID 37236586)
- [Cadmium Chloride results in increased abundance of Cadmium] which results in decreased expression of DDX21 mRNA (PMID 37236586)
- [Cadmium Chloride results in increased abundance of Cadmium] which results in increased expression of DDX21 mRNA (PMID 37325564)
- [Cadmium Chloride results in increased abundance of Cadmium] which results in decreased expression of DDX3X mRNA (PMID 37236586)
- [Cadmium Chloride results in increased abundance of Cadmium] which results in increased expression of DDX3X mRNA (PMID 37325564)
- [Cadmium Chloride results in increased abundance of Cadmium] which results in decreased expression of DDX5 mRNA (PMID 37236586)
- [Cadmium Chloride results in increased abundance of Cadmium] which results in increased expression of DDX60 mRNA (PMID 37236586)
- [Cadmium Chloride results in increased abundance of Cadmium] which results in increased oxidation of DECR1 protein (PMID 30529385)
- [Cadmium Chloride results in increased abundance of Cadmium] which results in increased expression of DECR2 mRNA (PMID 37236586)
- [Cadmium Chloride results in increased abundance of Cadmium] which affects the expression of DEDD mRNA (PMID 28111341)
- [Cadmium Chloride results in increased abundance of Cadmium] which results in increased expression of DEFB19 mRNA (PMID 28111341)
- [Cadmium Chloride results in increased abundance of Cadmium] which results in increased expression of DEGS1L mRNA (PMID 37236586)
- [Cadmium Chloride results in increased abundance of Cadmium] which results in increased expression of DELE1 mRNA (PMID 37236586)
- [Cadmium Chloride results in increased abundance of Cadmium] which results in decreased expression of DENND10 mRNA (PMID 37236586)
- [Cadmium Chloride results in increased abundance of Cadmium] which results in decreased expression of DENND1B mRNA (PMID 28111341)
- [Cadmium Chloride results in increased abundance of Cadmium] which results in decreased expression of DENND2B mRNA (PMID 37236586)
- [Cadmium Chloride results in increased abundance of Cadmium] which results in increased expression of DENND4C mRNA (PMID 37236586)
- [Cadmium Chloride results in increased abundance of Cadmium] which affects the expression of DENND6A mRNA (PMID 37236586)
- [Cadmium Chloride results in increased abundance of Cadmium] which results in decreased expression of DENND6A mRNA (PMID 28111341)
- [Cadmium Chloride results in increased abundance of Cadmium] which results in decreased expression of DENND6B mRNA (PMID 37325564)
- [Cadmium Chloride results in increased abundance of Cadmium] which results in increased expression of DERL2 mRNA (PMID 37236586)
- [Cadmium Chloride results in increased abundance of Cadmium] which results in increased expression of DES mRNA (PMID 37236586)
- [Cadmium Chloride results in increased abundance of Cadmium] which results in decreased expression of DESI2 mRNA (PMID 37236586)
- [Cadmium Chloride results in increased abundance of Cadmium] which results in increased expression of DGAT2 mRNA (PMID 33259630, 37236586)
- [Cadmium Chloride results in increased abundance of Cadmium] which results in increased expression of DGKD mRNA (PMID 37236586)
- [Cadmium Chloride results in increased abundance of Cadmium] which results in decreased expression of DHCR24 mRNA (PMID 37325564)
- [Cadmium Chloride results in increased abundance of Cadmium] which results in increased expression of DHCR24 mRNA (PMID 37236586)
- [Cadmium Chloride results in increased abundance of Cadmium] which results in increased expression of DHODH mRNA (PMID 37236586)
- [Cadmium Chloride results in increased abundance of Cadmium] which results in increased expression of DHRS1 mRNA (PMID 37236586)
- [Cadmium Chloride results in increased abundance of Cadmium] which results in increased expression of DHRS3 mRNA (PMID 37236586)
- [Cadmium Chloride results in increased abundance of Cadmium] which results in increased expression of DHRS4 mRNA (PMID 37236586)
- [Cadmium Chloride results in increased abundance of Cadmium] which results in increased expression of DHX15 mRNA (PMID 37236586)
- [Cadmium Chloride results in increased abundance of Cadmium] which results in decreased expression of DHX30 mRNA (PMID 28111341)
- [Cadmium Chloride results in increased abundance of Cadmium] which results in increased expression of DHX34 mRNA (PMID 37236586)
- [Cadmium Chloride results in increased abundance of Cadmium] which results in decreased expression of DHX35 mRNA (PMID 37236586)
- [Cadmium Chloride results in increased abundance of Cadmium] which results in increased expression of DHX36 mRNA (PMID 37325564)
- [Cadmium Chloride results in increased abundance of Cadmium] which results in decreased expression of DHX40 mRNA (PMID 37236586)
- [Cadmium Chloride results in increased abundance of Cadmium] which results in increased expression of DHX57 mRNA (PMID 37236586)
- [Cadmium Chloride results in increased abundance of Cadmium] which results in increased expression of DIDO1 mRNA (PMID 28111341)
- [Cadmium Chloride results in increased abundance of Cadmium] which results in decreased expression of DIMT1 mRNA (PMID 37236586)
- [Cadmium Chloride results in increased abundance of Cadmium] which results in increased expression of DIO1 mRNA (PMID 37236586)
- [Cadmium Chloride results in increased abundance of Cadmium] which results in increased expression of DIP2A mRNA (PMID 37236586)
- [Cadmium Chloride results in increased abundance of Cadmium] which results in decreased expression of DIPK1A mRNA (PMID 37236586)
- [Cadmium Chloride results in increased abundance of Cadmium] which results in increased expression of DIPK1A mRNA (PMID 28111341)
- [Cadmium Chloride results in increased abundance of Cadmium] which results in increased expression of DIRAS2 mRNA (PMID 37325564)
- [Cadmium Chloride results in increased abundance of Cadmium] which results in decreased expression of DKK4 mRNA (PMID 37236586)
- [Cadmium Chloride results in increased abundance of Cadmium] which results in decreased expression of DLAT mRNA (PMID 37236586)
- [Cadmium Chloride results in increased abundance of Cadmium] which results in increased oxidation of DLAT protein (PMID 30529385)
- Ascorbic Acid inhibits the reaction [Cadmium Chloride results in decreased activity of and results in increased phosphorylation of DLD protein] (PMID 29158198)
- Cadmium Chloride results in decreased activity of and results in increased phosphorylation of DLD protein (PMID 29158198)
- [Cadmium Chloride results in increased abundance of Cadmium] which results in increased expression of DLD mRNA (PMID 37325564)
- [Cadmium Chloride results in increased abundance of Cadmium] which results in increased oxidation of DLD protein (PMID 30529385)
- Edetic Acid inhibits the reaction [Cadmium Chloride results in decreased activity of and results in increased phosphorylation of DLD protein] (PMID 29158198)
- [Cadmium Chloride results in increased abundance of Cadmium] which affects the expression of DLEC1 mRNA (PMID 37236586)
- [Cadmium Chloride results in increased abundance of Cadmium] which results in increased expression of DLEU2 mRNA (PMID 37236586)
- [Cadmium Chloride results in increased abundance of Cadmium] which results in decreased expression of DLG1 mRNA (PMID 37236586)
